bisphenol A (part 21 of 39)
Homo sapiens, Comparative Toxicogenomics Database, MeSH C006780

- [INS protein co-treated with Dexamethasone co-treated with 1-Methyl-3-isobutylxanthine co-treated with Indomethacin co-treated with bisphenol A] results in increased expression of MAF1 mRNA (PMID 28628672)
- [INS protein co-treated with Dexamethasone co-treated with 1-Methyl-3-isobutylxanthine co-treated with Indomethacin co-treated with bisphenol A] results in increased expression of MAGEH1 mRNA (PMID 28628672)
- [INS protein co-treated with Dexamethasone co-treated with 1-Methyl-3-isobutylxanthine co-treated with Indomethacin co-treated with bisphenol A] results in increased expression of MAGT1 mRNA (PMID 28628672)
- [INS protein co-treated with Dexamethasone co-treated with 1-Methyl-3-isobutylxanthine co-treated with Indomethacin co-treated with bisphenol A] results in increased expression of MALL mRNA (PMID 28628672)
- [INS protein co-treated with Dexamethasone co-treated with 1-Methyl-3-isobutylxanthine co-treated with Indomethacin co-treated with bisphenol A] results in increased expression of MAN1A2 mRNA (PMID 28628672)
- [INS protein co-treated with Dexamethasone co-treated with 1-Methyl-3-isobutylxanthine co-treated with Indomethacin co-treated with bisphenol A] results in increased expression of MAN2A2 mRNA (PMID 28628672)
- [INS protein co-treated with Dexamethasone co-treated with 1-Methyl-3-isobutylxanthine co-treated with Indomethacin co-treated with bisphenol A] results in increased expression of MANBA mRNA (PMID 28628672)
- [INS protein co-treated with Dexamethasone co-treated with 1-Methyl-3-isobutylxanthine co-treated with Indomethacin co-treated with bisphenol A] results in increased expression of MANF mRNA (PMID 28628672)
- [INS protein co-treated with Dexamethasone co-treated with 1-Methyl-3-isobutylxanthine co-treated with Indomethacin co-treated with bisphenol A] results in increased expression of MAP1LC3BP1 mRNA (PMID 28628672)
- [INS protein co-treated with Dexamethasone co-treated with 1-Methyl-3-isobutylxanthine co-treated with Indomethacin co-treated with bisphenol A] results in increased expression of MAP1LC3C mRNA (PMID 28628672)
- [INS protein co-treated with Dexamethasone co-treated with 1-Methyl-3-isobutylxanthine co-treated with Indomethacin co-treated with bisphenol A] results in increased expression of MAP2K5 mRNA (PMID 28628672)
- [INS protein co-treated with Dexamethasone co-treated with 1-Methyl-3-isobutylxanthine co-treated with Indomethacin co-treated with bisphenol A] results in increased expression of MAP3K20 mRNA (PMID 28628672)
- [INS protein co-treated with Dexamethasone co-treated with 1-Methyl-3-isobutylxanthine co-treated with Indomethacin co-treated with bisphenol A] results in increased expression of MAPKAP1 mRNA (PMID 28628672)
- [INS protein co-treated with Dexamethasone co-treated with 1-Methyl-3-isobutylxanthine co-treated with Indomethacin co-treated with bisphenol A] results in increased expression of MARCKSL1 mRNA (PMID 28628672)
- [INS protein co-treated with Dexamethasone co-treated with 1-Methyl-3-isobutylxanthine co-treated with Indomethacin co-treated with bisphenol A] results in increased expression of MARCKS mRNA (PMID 28628672)
- [INS protein co-treated with Dexamethasone co-treated with 1-Methyl-3-isobutylxanthine co-treated with Indomethacin co-treated with bisphenol A] results in increased expression of MATN2 mRNA (PMID 28628672)
- [INS protein co-treated with Dexamethasone co-treated with 1-Methyl-3-isobutylxanthine co-treated with Indomethacin co-treated with bisphenol A] results in increased expression of MBTPS1 mRNA (PMID 28628672)
- [INS protein co-treated with Dexamethasone co-treated with 1-Methyl-3-isobutylxanthine co-treated with Indomethacin co-treated with bisphenol A] results in increased expression of MCEE mRNA (PMID 28628672)
- [INS protein co-treated with Dexamethasone co-treated with 1-Methyl-3-isobutylxanthine co-treated with Indomethacin co-treated with bisphenol A] results in increased expression of MCF2L mRNA (PMID 28628672)
- [INS protein co-treated with Dexamethasone co-treated with 1-Methyl-3-isobutylxanthine co-treated with Indomethacin co-treated with bisphenol A] results in increased expression of MDGA1 mRNA (PMID 28628672)
- [INS protein co-treated with Dexamethasone co-treated with 1-Methyl-3-isobutylxanthine co-treated with Indomethacin co-treated with bisphenol A] results in increased expression of MDM1 mRNA (PMID 28628672)
- [INS protein co-treated with Dexamethasone co-treated with 1-Methyl-3-isobutylxanthine co-treated with Indomethacin co-treated with bisphenol A] results in increased expression of MED14OS mRNA (PMID 28628672)
- [INS protein co-treated with Dexamethasone co-treated with 1-Methyl-3-isobutylxanthine co-treated with Indomethacin co-treated with bisphenol A] results in increased expression of MED18 mRNA (PMID 28628672)
- [INS protein co-treated with Dexamethasone co-treated with 1-Methyl-3-isobutylxanthine co-treated with Indomethacin co-treated with bisphenol A] results in increased expression of MED26 mRNA (PMID 28628672)
- [INS protein co-treated with Dexamethasone co-treated with 1-Methyl-3-isobutylxanthine co-treated with Indomethacin co-treated with bisphenol A] results in increased expression of MEF2C mRNA (PMID 28628672)
- [INS protein co-treated with Dexamethasone co-treated with 1-Methyl-3-isobutylxanthine co-treated with Indomethacin co-treated with bisphenol A] results in increased expression of MEIS3 mRNA (PMID 28628672)
- [INS protein co-treated with Dexamethasone co-treated with 1-Methyl-3-isobutylxanthine co-treated with Indomethacin co-treated with bisphenol A] results in increased expression of MFAP4 mRNA (PMID 28628672)
- [INS protein co-treated with Dexamethasone co-treated with 1-Methyl-3-isobutylxanthine co-treated with Indomethacin co-treated with bisphenol A] results in increased expression of MGARP mRNA (PMID 28628672)
- [INS protein co-treated with Dexamethasone co-treated with 1-Methyl-3-isobutylxanthine co-treated with Indomethacin co-treated with bisphenol A] results in increased expression of MGP mRNA (PMID 28628672)
- [INS protein co-treated with Dexamethasone co-treated with 1-Methyl-3-isobutylxanthine co-treated with Indomethacin co-treated with bisphenol A] results in increased expression of MIER1 mRNA (PMID 28628672)
- [INS protein co-treated with Dexamethasone co-treated with 1-Methyl-3-isobutylxanthine co-treated with Indomethacin co-treated with bisphenol A] results in increased expression of MIF4GD mRNA (PMID 28628672)
- [INS protein co-treated with Dexamethasone co-treated with 1-Methyl-3-isobutylxanthine co-treated with Indomethacin co-treated with bisphenol A] results in increased expression of MIR1915HG mRNA (PMID 28628672)
- [INS protein co-treated with Dexamethasone co-treated with 1-Methyl-3-isobutylxanthine co-treated with Indomethacin co-treated with bisphenol A] results in increased expression of MIS12 mRNA (PMID 28628672)
- [INS protein co-treated with Dexamethasone co-treated with 1-Methyl-3-isobutylxanthine co-treated with Indomethacin co-treated with bisphenol A] results in increased expression of MKRN1 mRNA (PMID 28628672)
- [INS protein co-treated with Dexamethasone co-treated with 1-Methyl-3-isobutylxanthine co-treated with Indomethacin co-treated with bisphenol A] results in increased expression of MMD mRNA (PMID 28628672)
- [INS protein co-treated with Dexamethasone co-treated with 1-Methyl-3-isobutylxanthine co-treated with Indomethacin co-treated with bisphenol A] results in increased expression of MMP19 mRNA (PMID 28628672)
- [INS protein co-treated with Dexamethasone co-treated with 1-Methyl-3-isobutylxanthine co-treated with Indomethacin co-treated with bisphenol A] results in increased expression of MOB3B mRNA (PMID 28628672)
- [INS protein co-treated with Dexamethasone co-treated with 1-Methyl-3-isobutylxanthine co-treated with Indomethacin co-treated with bisphenol A] results in increased expression of MOSPD3 mRNA (PMID 28628672)
- [INS protein co-treated with Dexamethasone co-treated with 1-Methyl-3-isobutylxanthine co-treated with Indomethacin co-treated with bisphenol A] results in increased expression of MPPE1 mRNA (PMID 28628672)
- [INS protein co-treated with Dexamethasone co-treated with 1-Methyl-3-isobutylxanthine co-treated with Indomethacin co-treated with bisphenol A] results in increased expression of MRPL34 mRNA (PMID 28628672)
- [INS protein co-treated with Dexamethasone co-treated with 1-Methyl-3-isobutylxanthine co-treated with Indomethacin co-treated with bisphenol A] results in increased expression of MSRB2 mRNA (PMID 28628672)
- [INS protein co-treated with Dexamethasone co-treated with 1-Methyl-3-isobutylxanthine co-treated with Indomethacin co-treated with bisphenol A] results in increased expression of MTMR12 mRNA (PMID 28628672)
- [INS protein co-treated with Dexamethasone co-treated with 1-Methyl-3-isobutylxanthine co-treated with Indomethacin co-treated with bisphenol A] results in increased expression of MTURN mRNA (PMID 28628672)
- [INS protein co-treated with Dexamethasone co-treated with 1-Methyl-3-isobutylxanthine co-treated with Indomethacin co-treated with bisphenol A] results in increased expression of MXRA5 mRNA (PMID 28628672)
- [INS protein co-treated with Dexamethasone co-treated with 1-Methyl-3-isobutylxanthine co-treated with Indomethacin co-treated with bisphenol A] results in increased expression of MYO1D mRNA (PMID 28628672)
- [INS protein co-treated with Dexamethasone co-treated with 1-Methyl-3-isobutylxanthine co-treated with Indomethacin co-treated with bisphenol A] results in increased expression of N6AMT2 mRNA (PMID 28628672)
- [INS protein co-treated with Dexamethasone co-treated with 1-Methyl-3-isobutylxanthine co-treated with Indomethacin co-treated with bisphenol A] results in increased expression of NAA30 mRNA (PMID 28628672)
- [INS protein co-treated with Dexamethasone co-treated with 1-Methyl-3-isobutylxanthine co-treated with Indomethacin co-treated with bisphenol A] results in increased expression of NABP1 mRNA (PMID 28628672)
- [INS protein co-treated with Dexamethasone co-treated with 1-Methyl-3-isobutylxanthine co-treated with Indomethacin co-treated with bisphenol A] results in increased expression of NANOS1 mRNA (PMID 28628672)
- [INS protein co-treated with Dexamethasone co-treated with 1-Methyl-3-isobutylxanthine co-treated with Indomethacin co-treated with bisphenol A] results in increased expression of NAP1L1 mRNA (PMID 28628672)
- [INS protein co-treated with Dexamethasone co-treated with 1-Methyl-3-isobutylxanthine co-treated with Indomethacin co-treated with bisphenol A] results in increased expression of NAP1L3 mRNA (PMID 28628672)
- [INS protein co-treated with Dexamethasone co-treated with 1-Methyl-3-isobutylxanthine co-treated with Indomethacin co-treated with bisphenol A] results in increased expression of ND6 mRNA (PMID 28628672)
- [INS protein co-treated with Dexamethasone co-treated with 1-Methyl-3-isobutylxanthine co-treated with Indomethacin co-treated with bisphenol A] results in increased expression of NDN mRNA (PMID 28628672)
- [INS protein co-treated with Dexamethasone co-treated with 1-Methyl-3-isobutylxanthine co-treated with Indomethacin co-treated with bisphenol A] results in increased expression of NDUFC2 mRNA (PMID 28628672)
- [INS protein co-treated with Dexamethasone co-treated with 1-Methyl-3-isobutylxanthine co-treated with Indomethacin co-treated with bisphenol A] results in increased expression of NEK9 mRNA (PMID 28628672)
- [INS protein co-treated with Dexamethasone co-treated with 1-Methyl-3-isobutylxanthine co-treated with Indomethacin co-treated with bisphenol A] results in increased expression of NELFA mRNA (PMID 28628672)
- [INS protein co-treated with Dexamethasone co-treated with 1-Methyl-3-isobutylxanthine co-treated with Indomethacin co-treated with bisphenol A] results in increased expression of NFE2L1 mRNA (PMID 28628672)
- [INS protein co-treated with Dexamethasone co-treated with 1-Methyl-3-isobutylxanthine co-treated with Indomethacin co-treated with bisphenol A] results in increased expression of NFKBIA mRNA (PMID 28628672)
- [INS protein co-treated with Dexamethasone co-treated with 1-Methyl-3-isobutylxanthine co-treated with Indomethacin co-treated with bisphenol A] results in increased expression of NFYB mRNA (PMID 28628672)
- [INS protein co-treated with Dexamethasone co-treated with 1-Methyl-3-isobutylxanthine co-treated with Indomethacin co-treated with bisphenol A] results in increased expression of NGFR mRNA (PMID 28628672)
- [INS protein co-treated with Dexamethasone co-treated with 1-Methyl-3-isobutylxanthine co-treated with Indomethacin co-treated with bisphenol A] results in increased expression of NHLRC3 mRNA (PMID 28628672)
- [INS protein co-treated with Dexamethasone co-treated with 1-Methyl-3-isobutylxanthine co-treated with Indomethacin co-treated with bisphenol A] results in increased expression of NICN1 mRNA (PMID 28628672)
- [INS protein co-treated with Dexamethasone co-treated with 1-Methyl-3-isobutylxanthine co-treated with Indomethacin co-treated with bisphenol A] results in increased expression of NLE1 mRNA (PMID 28628672)
- [INS protein co-treated with Dexamethasone co-treated with 1-Methyl-3-isobutylxanthine co-treated with Indomethacin co-treated with bisphenol A] results in increased expression of NMT1 mRNA (PMID 28628672)
- [INS protein co-treated with Dexamethasone co-treated with 1-Methyl-3-isobutylxanthine co-treated with Indomethacin co-treated with bisphenol A] results in increased expression of NRN1 mRNA (PMID 28628672)
- [INS protein co-treated with Dexamethasone co-treated with 1-Methyl-3-isobutylxanthine co-treated with Indomethacin co-treated with bisphenol A] results in increased expression of NRP1 mRNA (PMID 28628672)
- [INS protein co-treated with Dexamethasone co-treated with 1-Methyl-3-isobutylxanthine co-treated with Indomethacin co-treated with bisphenol A] results in increased expression of NRP2 mRNA (PMID 28628672)
- [INS protein co-treated with Dexamethasone co-treated with 1-Methyl-3-isobutylxanthine co-treated with Indomethacin co-treated with bisphenol A] results in increased expression of NTHL1 mRNA (PMID 28628672)
- [INS protein co-treated with Dexamethasone co-treated with 1-Methyl-3-isobutylxanthine co-treated with Indomethacin co-treated with bisphenol A] results in increased expression of NTN1 mRNA (PMID 28628672)
- [INS protein co-treated with Dexamethasone co-treated with 1-Methyl-3-isobutylxanthine co-treated with Indomethacin co-treated with bisphenol A] results in increased expression of NUDCD2 mRNA (PMID 28628672)
- [INS protein co-treated with Dexamethasone co-treated with 1-Methyl-3-isobutylxanthine co-treated with Indomethacin co-treated with bisphenol A] results in increased expression of NUDT16 mRNA (PMID 28628672)
- [INS protein co-treated with Dexamethasone co-treated with 1-Methyl-3-isobutylxanthine co-treated with Indomethacin co-treated with bisphenol A] results in increased expression of NUDT4 mRNA (PMID 28628672)
- [INS protein co-treated with Dexamethasone co-treated with 1-Methyl-3-isobutylxanthine co-treated with Indomethacin co-treated with bisphenol A] results in increased expression of NUDT6 mRNA (PMID 28628672)
- [INS protein co-treated with Dexamethasone co-treated with 1-Methyl-3-isobutylxanthine co-treated with Indomethacin co-treated with bisphenol A] results in increased expression of NUP155 mRNA (PMID 28628672)
- [INS protein co-treated with Dexamethasone co-treated with 1-Methyl-3-isobutylxanthine co-treated with Indomethacin co-treated with bisphenol A] results in increased expression of NUP37 mRNA (PMID 28628672)
- [INS protein co-treated with Dexamethasone co-treated with 1-Methyl-3-isobutylxanthine co-treated with Indomethacin co-treated with bisphenol A] results in increased expression of NUP43 mRNA (PMID 28628672)
- [INS protein co-treated with Dexamethasone co-treated with 1-Methyl-3-isobutylxanthine co-treated with Indomethacin co-treated with bisphenol A] results in increased expression of OBI1 mRNA (PMID 28628672)
- [INS protein co-treated with Dexamethasone co-treated with 1-Methyl-3-isobutylxanthine co-treated with Indomethacin co-treated with bisphenol A] results in increased expression of OGN mRNA (PMID 28628672)
- [INS protein co-treated with Dexamethasone co-treated with 1-Methyl-3-isobutylxanthine co-treated with Indomethacin co-treated with bisphenol A] results in increased expression of OLFML1 mRNA (PMID 28628672)
- [INS protein co-treated with Dexamethasone co-treated with 1-Methyl-3-isobutylxanthine co-treated with Indomethacin co-treated with bisphenol A] results in increased expression of OLFML3 mRNA (PMID 28628672)
- [INS protein co-treated with Dexamethasone co-treated with 1-Methyl-3-isobutylxanthine co-treated with Indomethacin co-treated with bisphenol A] results in increased expression of OMD mRNA (PMID 28628672)
- [INS protein co-treated with Dexamethasone co-treated with 1-Methyl-3-isobutylxanthine co-treated with Indomethacin co-treated with bisphenol A] results in increased expression of OR7E13P mRNA (PMID 28628672)
- [INS protein co-treated with Dexamethasone co-treated with 1-Methyl-3-isobutylxanthine co-treated with Indomethacin co-treated with bisphenol A] results in increased expression of ORMDL1 mRNA (PMID 28628672)
- [INS protein co-treated with Dexamethasone co-treated with 1-Methyl-3-isobutylxanthine co-treated with Indomethacin co-treated with bisphenol A] results in increased expression of ORMDL3 mRNA (PMID 28628672)
- [INS protein co-treated with Dexamethasone co-treated with 1-Methyl-3-isobutylxanthine co-treated with Indomethacin co-treated with bisphenol A] results in increased expression of OS9 mRNA (PMID 28628672)
- [INS protein co-treated with Dexamethasone co-treated with 1-Methyl-3-isobutylxanthine co-treated with Indomethacin co-treated with bisphenol A] results in increased expression of P4HTM mRNA (PMID 28628672)
- [INS protein co-treated with Dexamethasone co-treated with 1-Methyl-3-isobutylxanthine co-treated with Indomethacin co-treated with bisphenol A] results in increased expression of PAIP1 mRNA (PMID 28628672)
- [INS protein co-treated with Dexamethasone co-treated with 1-Methyl-3-isobutylxanthine co-treated with Indomethacin co-treated with bisphenol A] results in increased expression of PAIP2B mRNA (PMID 28628672)
- [INS protein co-treated with Dexamethasone co-treated with 1-Methyl-3-isobutylxanthine co-treated with Indomethacin co-treated with bisphenol A] results in increased expression of PAIP2 mRNA (PMID 28628672)
- [INS protein co-treated with Dexamethasone co-treated with 1-Methyl-3-isobutylxanthine co-treated with Indomethacin co-treated with bisphenol A] results in increased expression of PAPOLG mRNA (PMID 28628672)
- [INS protein co-treated with Dexamethasone co-treated with 1-Methyl-3-isobutylxanthine co-treated with Indomethacin co-treated with bisphenol A] results in increased expression of PARD3 mRNA (PMID 28628672)
- [INS protein co-treated with Dexamethasone co-treated with 1-Methyl-3-isobutylxanthine co-treated with Indomethacin co-treated with bisphenol A] results in increased expression of PARP3 mRNA (PMID 28628672)
- [INS protein co-treated with Dexamethasone co-treated with 1-Methyl-3-isobutylxanthine co-treated with Indomethacin co-treated with bisphenol A] results in increased expression of PAX7 mRNA (PMID 28628672)
- [INS protein co-treated with Dexamethasone co-treated with 1-Methyl-3-isobutylxanthine co-treated with Indomethacin co-treated with bisphenol A] results in increased expression of PAXX mRNA (PMID 28628672)
- [INS protein co-treated with Dexamethasone co-treated with 1-Methyl-3-isobutylxanthine co-treated with Indomethacin co-treated with bisphenol A] results in increased expression of PCOLCE mRNA (PMID 28628672)
- [INS protein co-treated with Dexamethasone co-treated with 1-Methyl-3-isobutylxanthine co-treated with Indomethacin co-treated with bisphenol A] results in increased expression of PCSK9 mRNA (PMID 28628672)
- [INS protein co-treated with Dexamethasone co-treated with 1-Methyl-3-isobutylxanthine co-treated with Indomethacin co-treated with bisphenol A] results in increased expression of PCYOX1 mRNA (PMID 28628672)
- [INS protein co-treated with Dexamethasone co-treated with 1-Methyl-3-isobutylxanthine co-treated with Indomethacin co-treated with bisphenol A] results in increased expression of PDE1A mRNA (PMID 28628672)
- [INS protein co-treated with Dexamethasone co-treated with 1-Methyl-3-isobutylxanthine co-treated with Indomethacin co-treated with bisphenol A] results in increased expression of PDE4A mRNA (PMID 28628672)
- [INS protein co-treated with Dexamethasone co-treated with 1-Methyl-3-isobutylxanthine co-treated with Indomethacin co-treated with bisphenol A] results in increased expression of PDGFRA mRNA (PMID 28628672)
- [INS protein co-treated with Dexamethasone co-treated with 1-Methyl-3-isobutylxanthine co-treated with Indomethacin co-treated with bisphenol A] results in increased expression of PDK4 mRNA (PMID 28628672)
- [INS protein co-treated with Dexamethasone co-treated with 1-Methyl-3-isobutylxanthine co-treated with Indomethacin co-treated with bisphenol A] results in increased expression of PDLIM1 mRNA (PMID 28628672)
- [INS protein co-treated with Dexamethasone co-treated with 1-Methyl-3-isobutylxanthine co-treated with Indomethacin co-treated with bisphenol A] results in increased expression of PDPN mRNA (PMID 28628672)
- [INS protein co-treated with Dexamethasone co-treated with 1-Methyl-3-isobutylxanthine co-treated with Indomethacin co-treated with bisphenol A] results in increased expression of PDZRN3 mRNA (PMID 28628672)
- [INS protein co-treated with Dexamethasone co-treated with 1-Methyl-3-isobutylxanthine co-treated with Indomethacin co-treated with bisphenol A] results in increased expression of PER2 mRNA (PMID 28628672)
- [INS protein co-treated with Dexamethasone co-treated with 1-Methyl-3-isobutylxanthine co-treated with Indomethacin co-treated with bisphenol A] results in increased expression of PEX11A mRNA (PMID 28628672)
- [INS protein co-treated with Dexamethasone co-treated with 1-Methyl-3-isobutylxanthine co-treated with Indomethacin co-treated with bisphenol A] results in increased expression of PEX13 mRNA (PMID 28628672)
- [INS protein co-treated with Dexamethasone co-treated with 1-Methyl-3-isobutylxanthine co-treated with Indomethacin co-treated with bisphenol A] results in increased expression of PGAP3 mRNA (PMID 28628672)
- [INS protein co-treated with Dexamethasone co-treated with 1-Methyl-3-isobutylxanthine co-treated with Indomethacin co-treated with bisphenol A] results in increased expression of PGGT1B mRNA (PMID 28628672)
- [INS protein co-treated with Dexamethasone co-treated with 1-Methyl-3-isobutylxanthine co-treated with Indomethacin co-treated with bisphenol A] results in increased expression of PHF2 mRNA (PMID 28628672)
- [INS protein co-treated with Dexamethasone co-treated with 1-Methyl-3-isobutylxanthine co-treated with Indomethacin co-treated with bisphenol A] results in increased expression of PHOSPHO2 mRNA (PMID 28628672)
- [INS protein co-treated with Dexamethasone co-treated with 1-Methyl-3-isobutylxanthine co-treated with Indomethacin co-treated with bisphenol A] results in increased expression of PID1 mRNA (PMID 28628672)
- [INS protein co-treated with Dexamethasone co-treated with 1-Methyl-3-isobutylxanthine co-treated with Indomethacin co-treated with bisphenol A] results in increased expression of PIEZO2 mRNA (PMID 28628672)
- [INS protein co-treated with Dexamethasone co-treated with 1-Methyl-3-isobutylxanthine co-treated with Indomethacin co-treated with bisphenol A] results in increased expression of PIGF mRNA (PMID 28628672)
- [INS protein co-treated with Dexamethasone co-treated with 1-Methyl-3-isobutylxanthine co-treated with Indomethacin co-treated with bisphenol A] results in increased expression of PIGH mRNA (PMID 28628672)
- [INS protein co-treated with Dexamethasone co-treated with 1-Methyl-3-isobutylxanthine co-treated with Indomethacin co-treated with bisphenol A] results in increased expression of PIGQ mRNA (PMID 28628672)
- [INS protein co-treated with Dexamethasone co-treated with 1-Methyl-3-isobutylxanthine co-treated with Indomethacin co-treated with bisphenol A] results in increased expression of PIGS mRNA (PMID 28628672)
- [INS protein co-treated with Dexamethasone co-treated with 1-Methyl-3-isobutylxanthine co-treated with Indomethacin co-treated with bisphenol A] results in increased expression of PIK3C2B mRNA (PMID 28628672)
- [INS protein co-treated with Dexamethasone co-treated with 1-Methyl-3-isobutylxanthine co-treated with Indomethacin co-treated with bisphenol A] results in increased expression of PIK3R1 mRNA (PMID 28628672)
- [INS protein co-treated with Dexamethasone co-treated with 1-Methyl-3-isobutylxanthine co-treated with Indomethacin co-treated with bisphenol A] results in increased expression of PLA2G4C mRNA (PMID 28628672)
- [INS protein co-treated with Dexamethasone co-treated with 1-Methyl-3-isobutylxanthine co-treated with Indomethacin co-treated with bisphenol A] results in increased expression of PLAU mRNA (PMID 28628672)
- [INS protein co-treated with Dexamethasone co-treated with 1-Methyl-3-isobutylxanthine co-treated with Indomethacin co-treated with bisphenol A] results in increased expression of PLCD3 mRNA (PMID 28628672)
- [INS protein co-treated with Dexamethasone co-treated with 1-Methyl-3-isobutylxanthine co-treated with Indomethacin co-treated with bisphenol A] results in increased expression of PLEKHF1 mRNA (PMID 28628672)
- [INS protein co-treated with Dexamethasone co-treated with 1-Methyl-3-isobutylxanthine co-treated with Indomethacin co-treated with bisphenol A] results in increased expression of PLPP3 mRNA (PMID 28628672)
- [INS protein co-treated with Dexamethasone co-treated with 1-Methyl-3-isobutylxanthine co-treated with Indomethacin co-treated with bisphenol A] results in increased expression of PLSCR4 mRNA (PMID 28628672)
- [INS protein co-treated with Dexamethasone co-treated with 1-Methyl-3-isobutylxanthine co-treated with Indomethacin co-treated with bisphenol A] results in increased expression of PLTP mRNA (PMID 28628672)
- [INS protein co-treated with Dexamethasone co-treated with 1-Methyl-3-isobutylxanthine co-treated with Indomethacin co-treated with bisphenol A] results in increased expression of PMP22 mRNA (PMID 28628672)
- [INS protein co-treated with Dexamethasone co-treated with 1-Methyl-3-isobutylxanthine co-treated with Indomethacin co-treated with bisphenol A] results in increased expression of PODN mRNA (PMID 28628672)
- [INS protein co-treated with Dexamethasone co-treated with 1-Methyl-3-isobutylxanthine co-treated with Indomethacin co-treated with bisphenol A] results in increased expression of POGLUT2 mRNA (PMID 28628672)
- [INS protein co-treated with Dexamethasone co-treated with 1-Methyl-3-isobutylxanthine co-treated with Indomethacin co-treated with bisphenol A] results in increased expression of POLR2J2 mRNA (PMID 28628672)
- [INS protein co-treated with Dexamethasone co-treated with 1-Methyl-3-isobutylxanthine co-treated with Indomethacin co-treated with bisphenol A] results in increased expression of POMGNT2 mRNA (PMID 28628672)
- [INS protein co-treated with Dexamethasone co-treated with 1-Methyl-3-isobutylxanthine co-treated with Indomethacin co-treated with bisphenol A] results in increased expression of PPAP2A mRNA (PMID 28628672)
- [INS protein co-treated with Dexamethasone co-treated with 1-Methyl-3-isobutylxanthine co-treated with Indomethacin co-treated with bisphenol A] results in increased expression of PPIC mRNA (PMID 28628672)
- [INS protein co-treated with Dexamethasone co-treated with 1-Methyl-3-isobutylxanthine co-treated with Indomethacin co-treated with bisphenol A] results in increased expression of PPM1B mRNA (PMID 28628672)
- [INS protein co-treated with Dexamethasone co-treated with 1-Methyl-3-isobutylxanthine co-treated with Indomethacin co-treated with bisphenol A] results in increased expression of PPM1D mRNA (PMID 28628672)
- [INS protein co-treated with Dexamethasone co-treated with 1-Methyl-3-isobutylxanthine co-treated with Indomethacin co-treated with bisphenol A] results in increased expression of PPP1CB mRNA (PMID 28628672)
- [INS protein co-treated with Dexamethasone co-treated with 1-Methyl-3-isobutylxanthine co-treated with Indomethacin co-treated with bisphenol A] results in increased expression of PPP1R1A mRNA (PMID 28628672)
- [INS protein co-treated with Dexamethasone co-treated with 1-Methyl-3-isobutylxanthine co-treated with Indomethacin co-treated with bisphenol A] results in increased expression of PPP1R1C mRNA (PMID 28628672)
- [INS protein co-treated with Dexamethasone co-treated with 1-Methyl-3-isobutylxanthine co-treated with Indomethacin co-treated with bisphenol A] results in increased expression of PPP1R9B mRNA (PMID 28628672)
- [INS protein co-treated with Dexamethasone co-treated with 1-Methyl-3-isobutylxanthine co-treated with Indomethacin co-treated with bisphenol A] results in increased expression of PRDM11 mRNA (PMID 28628672)
